MNXR157759: GLCNACPT dolp12

Reaction: Dolichol(12subunits)phosphate + UDP-N-acetyl-alpha-D-glucosamine = N-Acetyl-D-glucosaminyl diphosphodolichol(12) + UMP
Not balanced or not checked.
Compounds:
- Dolichol(12subunits)phosphate (MNXM1092917; biggM:dolp12)
- UDP-N-acetyl-alpha-D-glucosamine (MNXM1104529; chebi:57705), C17H25N3O17P2, charge -2, SMILES CC(=O)N[C@H]1[C@@H](OP(=O)([O-])OP(=O)([O-])OC[C@H]2O[C@@H](N3C=CC(=O)NC3=O)[C@H](O)[C@@H]2O)O[C@H](CO)[C@@H](O)[C@@H]1O
- N-Acetyl-D-glucosaminyl diphosphodolichol(12) (MNXM1093424; biggM:naglc2p_L_dolp12)
- UMP (MNXM1104823; chebi:57865), C9H11N2O9P, charge -2, SMILES O=C1C=CN([C@@H]2O[C@H](COP(=O)([O-])[O-])[C@@H](O)[C@H]2O)C(=O)N1

The same reaction in each source database:
- BiGG GLCNACPT_dolp12 (GLCNACPT dolp12): UMP C9H11N2O9P + N-Acetyl-D-glucosaminyl diphosphodolichol(12) = UDP-N-acetyl-D-glucosamine + Dolichol(12subunits)phosphate
